Quinagolide Predicted Metabolism Pathway new (PW176125)

Organism: Homo sapiens
Category: Metabolic

Summary
Metabolites of Quinagolide are predicted with biotransformer.

Proteins
Cytochrome P450 3A4 (CYP3A4, P08684)

Compounds and other labels in the diagram
Liver

References
PMID 35536252